Text mining of the figure suggests these Homo sapiens genes: IRF7, SOCS1, IRF3, SARM1, ATP6V1B2, SBNO2, TLR8, TLR7, MYD88, TLR3, NMI, STAT1, IFNR

Caption: Sensing the HP-PRRSV infection by host cell. PRRSV enters early endosomes but does not continue through the endocytic pathway to late endosomes . The ATP6V1B2 gene, which encodes a component of vacuolar ATPase (V-ATPase) that mediates acidification of endosomal organelles , facilitates the uncoating of the virus. Viral nucleic acids could be sensed by Toll-like receptors (TLRs) pathway or RIG-I pathway both of which lead to type-I IFN induction by activating IRF3 and IRF7, and to inflammatory cytokines expression by activating the MAPK signaling pathway. Several IFN-induced genes were upregulated during HP-PRRSV infection, even though no induction of type-I IFN was observed. Red background in the gene box indicates upregulation of the gene expression, green indicates downregulation, and white indicates no change of the gene expression. Fold changes of the differentially expressed genes are 1.94 (ATP6V1B2), 0.31 (SARM1), 4.58 (IRF7), 1.79 (SOCS1), 1.59 (SBNO2), 1.81 (NMI), and 2.48 (STAT1), respectively.
Paper: Molecular Characterization of Transcriptome-wide Interactions between Highly Pathogenic Porcine Reproductive and Respiratory Syndrome Virus and Porcine Alveolar Macrophages in vivo. Ping Zhou, et al. Int J Biol Sci. 2011;7(7):947-959. PMC3157269, F3
Pathway figure: Sensing the HP-PRRSV infection by host cell
